Left side:
- 11beta-hydroxyprogesterone [11β-hydroxyprogesterone]: CHEBI:28247; formula C21H30O3, charge 0; SMILES CC(=O)[C@H]1CC[C@H]2[C@@H]3CCC4=CC(=O)CC[C@]4(C)[C@H]3[C@@H](O)C[C@]12C
- NADPH [NADPH(4−)]: CHEBI:57783; formula C21H26N7O17P3, charge -4; SMILES NC(=O)C1=CN([C@@H]2O[C@H](COP(=O)([O-])OP(=O)([O-])OC[C@H]3O[C@@H](n4cnc5c(N)ncnc54)[C@H](OP(=O)([O-])[O-])[C@@H]3O)[C@@H](O)[C@H]2O)C=CC1
- H(+) [hydron]: CHEBI:15378; formula H, charge 1; SMILES [H+]
Right side:
- 11beta-hydroxy-5alpha-pregnan-3,20-dione [5α-pregnan-11β-ol-3,20-dione]: CHEBI:233590; formula C21H32O3, charge 0; SMILES CC(=O)[C@H]1CC[C@H]2[C@@H]3CC[C@H]4CC(=O)CC[C@]4(C)[C@H]3[C@@H](O)C[C@]12C
- NADP(+) [NADP(3−)]: CHEBI:58349; formula C21H25N7O17P3, charge -3; SMILES NC(=O)c1ccc[n+]([C@@H]2O[C@H](COP(=O)([O-])OP(=O)([O-])OC[C@H]3O[C@@H](n4cnc5c(N)ncnc54)[C@H](OP(=O)([O-])[O-])[C@@H]3O)[C@@H](O)[C@H]2O)c1
Reaction SMILES (left to right): [H][C@@]12CCC3=CC(=O)CC[C@]3(C)[C@@]1([H])[C@@H](O)C[C@]1(C)[C@@H](C(C)=O)CC[C@@]21[H].NC(=O)C1=CN([C@@H]2O[C@H](COP(=O)([O-])OP(=O)([O-])OC[C@H]3O[C@@H](N4C=NC5=C4N=CN=C5N)[C@H](OP(=O)([O-])[O-])[C@@H]3O)[C@@H](O)[C@H]2O)C=CC1.[H+]>>[H][C@@]12CC[C@@]3([H])[C@]4([H])CC[C@H](C(C)=O)[C@@]4(C)C[C@H](O)[C@]3([H])[C@@]1(C)CCC(=O)C2.NC(=O)C1=CC=C[N+]([C@@H]2O[C@H](COP(=O)([O-])OP(=O)([O-])OC[C@H]3O[C@@H](N4C=NC5=C4N=CN=C5N)[C@H](OP(=O)([O-])[O-])[C@@H]3O)[C@@H](O)[C@H]2O)=C1
Status: approved, chemically balanced.

Literature: PMID:29277707

These participants make up RHEA:84191: 11beta-hydroxyprogesterone + NADPH + H(+) = 11beta-hydroxy-5alpha-pregnan-3,20-dione + NADP(+)
Gene Ontology function: GO:0047751 3-oxo-5-alpha-steroid 4-dehydrogenase (NADP+) activity
Specific form of: a 3-oxo-5alpha-steroid + NADP(+) = a 3-oxo-Delta(4)-steroid + NADPH + H(+) (RHEA:54384)
